Automatic matches of the figure's words to Homo sapiens gene names (unchecked): MTOR, HMGB1, CDK2, CDK6, CDK4, WNK3, BAX

Caption: Tanshinone IIA inhibits the molecular process of hepatocellular carcinoma (induced by Tanshinone IIA are noted by using →, while the inhibition represented by ⊣ symbol). The occurrence of hepatocellular carcinoma is closely related to (A) inflammation, (B) oxidative stress, (C) cell cycle and (D) metabolic apoptosis.1. Tanshinone IIA can block a by inhibiting NF-κB upstream activators released by liver macrophages (KCs), inhibiting NF-κB signaling pathway, inhibiting proinflammatory factors and promoting the release of proinflammatory factors to block process a;2. Tanshinone IIA can mediate autophagy to activate Nrf2 through MEK/ERK/mTOR pathway to eliminate ROS and other oxygen free radicals to block process b;3. Tanshinone IIA blocks process c by regulating apoptotic proteins through PI3K-AKT-mTOR and p-AMPK pathways;4. Tanshinone IIA blocks process d by regulating cyclin p-Rb and p53 genes.
Paper: Tanshinone IIA and hepatocellular carcinoma: A potential therapeutic drug. Hu Li, et al. Front Oncol. 2023;13:1071415. PMC9928209, F2
Pathway figure: Tanshinone IIA and hepatocellular carcinoma: A potential therapeutic drug
